Reaction: N,N-Diacetylchitobiosyl diphosphodolichol PP-Dol11(-a1)GlcNAc(4-b1)GlcNAc + UDP = N-Acetyl-D-glucosaminyl diphosphodolichol(11) + UDP-N-acetyl-alpha-D-glucosamine
Not balanced or not checked.
Compounds:
- N,N-Diacetylchitobiosyl diphosphodolichol PP-Dol11(-a1)GlcNAc(4-b1)GlcNAc (MNXM1092691; biggM:chito2pdol_L_dolp11)
- UDP (MNXM1102128; chebi:58223), C9H11N2O12P2, charge -3, SMILES O=C1C=CN([C@@H]2O[C@H](COP(=O)([O-])OP(=O)([O-])[O-])[C@@H](O)[C@H]2O)C(=O)N1
- N-Acetyl-D-glucosaminyl diphosphodolichol(11) (MNXM1093423; biggM:naglc2p_L_dolp11)
- UDP-N-acetyl-alpha-D-glucosamine (MNXM1104529; chebi:57705), C17H25N3O17P2, charge -2, SMILES CC(=O)N[C@H]1[C@@H](OP(=O)([O-])OP(=O)([O-])OC[C@H]2O[C@@H](N3C=CC(=O)NC3=O)[C@H](O)[C@@H]2O)O[C@H](CO)[C@@H](O)[C@@H]1O

The same reaction in each source database:
- BiGG: H+ + UDP C9H11N2O12P2 + N,N-Diacetylchitobiosyl diphosphodolichol PP-Dol11(-a1)GlcNAc(4-b1)GlcNAc = UDP-N-acetyl-D-glucosamine + N-Acetyl-D-glucosaminyl diphosphodolichol(11)

Names: UDP-GlcNAc:N-acetyl-D-glucosaminyl diphosphodolichol N-acetyl-D-glucosaminyltransferase

Source identifiers: BiGG GLCNACT_dolp11
MetaNetX MNXR157761
